Target: SLF1
Organism: Homo sapiens
Identifier: Q9BQI6
Protein name: SMC5-SMC6 complex localization factor protein 1

Regulation collected from pathway and interaction resources:
1. Binding partners, no direction known: SLF2 [HINT, IntAct; PMID 26496610, 32389690, 33961781, 36373674]

Intercellular roles and location: intracellular, transmembrane